R-3-hydroxybehenoyl-ACPs (cpd28026) in ModelSEED biochemistry

formula C36H68N3O10PR2S, charge 0; SMILES *[NH2+][C@@H](COP(=O)([O-])OCC(C)(C)[C@@H](O)C(=O)NCCC(=O)NCCSC(=O)C[C@H](O)CCCCCCCCCCCCCCCCCCC)C(*)=O

Synonyms: a (3R)-3-hydroxybehenoyl-[acp]; a (3R)-3-hydroxydocosanoyl-[acp]; a (R)-3-hydroxybehenoyl-[acp]

MetaCyc R-3-hydroxybehenoyl-ACPs

Formed in:
- NADPH + H+ + 3-oxo-behenoyl-ACPs <=> NADP + R-3-hydroxybehenoyl-ACPs (rxn26570, EC 1.1.1.100)
Consumed in:
- R-3-hydroxybehenoyl-ACPs <=> H2O + a trans-docos-2-enoyl-[acp] (rxn26634)